nickel chloride (part 1 of 3)
Homo sapiens, Comparative Toxicogenomics Database, MeSH C022838

Nickel chloride results in increased expression of mRNA:
- ABCA1, ABCG1, ACKR3, ADM, AK3, ANGPTL4, ASNS, ATF3, BACH1, BCL2A1, BIRC3, BNIP3, BTG1, CARS1, CCL2, CCL20, CCNG2, CEBPB, CEBPD, CEBPG, CLK1, CSF1, CSF2, CSF3, CTH, CX3CL1, CXCL1, CXCL2, CXCL3, CXCL5, CXCL6, DDIT4, DNAJB6, DNAJB9, DUSP6, EFNA1, EGLN1, ENO2, F2RL1, FLRT2, FNBP1, FOSL2, FOXO3, FUT8, GATA6, GBP1, GDF15, CDV3, HIVEP2, HMOX1, ICAM1, IFIH1, IFNGR1, IFNGR2, IL18R1, INHBA, IRF2, ITGB8, JAG1, JUNB, KDM3A, KDM4B, KYNU, LOX, LTB, MAP3K8, MARS1, MBNL2, MTHFD2, MXI1, NAV2, NFIL3, NFKB1, NFKB2, NFKBIA, NR3C1, NRG1, OGA, OGFRL1, OPTN, PDZD2, PFKFB3, PLPP3, PMAIP1, PNRC1, PRKCA, PSAT1, PSPH, PTEN, PTPRB, PTPRK, RCAN1, RELB, RIPK2, RNMT, ROBO1, RORA, SAMD4A, SAV1, SDC4, SELE, SHMT2, SLC12A2, SLC2A3, SLC38A1, SLC7A11, SLC7A2, SLC7A5, SNAPC1, SOD2, ST6GAL1, STC2, TCIM, TES, TLE3, TNFAIP2, TNFAIP3, TNFAIP6, TNFAIP8, TNFSF10, TNIP1, TRIO, TXNIP, VCAM1, VEGFC, VLDLR, ZFPM2, ZNF292 (PMID 17312168)
- ANKRD37, APOL2, ARRDC4, BNIP3L, CA9, CCN5, CITED2, COXFA4L3, CP, CREBRF, DNAJB13, EDN2, EFEMP2, EGLN3, FAM13A, FBXO32, FGF11, HILPDA, HK2, IFI44L, IGFBP1, IGFBP3, KDM7A, KLHL24, P4HA1, PDK1, PFKFB4, PIK3IP1, PLIN2, PPFIA4, PPP1R3B, PPP1R3C, RIMKLA, SPAG4, SPRY1, STC1, TCP11L2, TMEM158, TMEM45A, TNS1, VEGFA, ZNF654 (PMID 21455298)
- CCNB2, CDKN1A, CKS2, DKK1, DUSP1, FOSL1, GCLC, GCNT3, GLA, GLRX, H4C3, IER2, ITGB3BP, KLF10, KLF6, KPNA4, MAFF, NFYA, PHLDA2, PTTG1, RACGAP1, SIK1, SIRT1, SPP1, SRSF2, STX3, TRIB1, TUBA1A, TUFT1, TXNRD1, UBE2C (PMID 17547211)
- CASP3, IQSEC1, KMT2A, MT2A, SDHB, VMP1 (PMID 26378417)
- BBC3, BTG2, GADD45A, MCL1, MDM2 (PMID 23566959)
- ACTA2, FN1, SMAD1, TGFB1 (PMID 30055191)
- CRLF2, CXCL16, SPI1, VEGFD (PMID 26044615)
- CXCL8, IL1A, IL1B, IL6 (PMID 11378323)
- CXCL10, IL10 (PMID 27427241)
- EBI3, IL27 (PMID 30421605)
- HLA-F, IFI27 (PMID 37951547)
- LDHA, SLC2A1 (PMID 33596451)
- MYD88, TLR4 (PMID 30016632)
- ACTB (PMID 20452446)
- CD86 (PMID 33774146)
- GAPDH (PMID 10646848)
- GBE1 (PMID 15094311)
- HSPA6 (PMID 15287566)
- KDM6B (PMID 25427687)
- MIR21 (PMID 26026961)
- MT1X (PMID 21111804)
- NDRG1 (PMID 10910041)
- PGR (PMID 12746304)
- PTGS2 (PMID 16982623)
- SOD1 (PMID 26962057)
- TFRC (PMID 16039939)
- TNF (PMID 18792914)
- VIP (PMID 16563610)

Nickel chloride results in decreased expression of mRNA:
- ACADM, ACOX1, AIMP1, AKAP11, ATP2A2, C11orf68, CBX6, CCND1, CCND2, CCNE2, CDC23, LUC7L3, CSNK1D, CXADR, DAB2, DACH1, DDX17, DEGS1, DHCR24, DICER1, DNAJB4, DZIP1, EDEM3, EID1, EIF1AX, ENTPD4, FANCL, FASN, FBXW2, FEM1B, FPGT, GALNT11, GEMIN4, H2AX, HMGCR, HSPA1A, HSPA1B, HSPA8, KHDC4, LDLR, LIN7C, MAT2A, MCL1, MCM2, MCM4, MED13, MERTK, MOAP1, MRPS6, MRS2, MSMO1, NUP43, PANK3, PFAS, PNISR, PNN, PPM1F, PREPL, PSMD12, PSME4, PURA, RAB33B, RAB5B, RANBP6, RBFOX2, RBM12, RFC3, RO60, SAR1A, SC5D, SKP2, SLC26A2, SLC4A7, SOX18, SQLE, U2SURP, SRSF5, TAF11, TARDBP, TASOR, TIA1, TIMM10B, TMEM165, TMPO, TRAM2, TSPYL4, UMPS, UNG, WDR77, WIPF1, ZNF106, ZNF512B (PMID 17312168)
- ACSL1, AKR1B1, CLPTM1, F5, FDPS, FURIN, GGCX, GPER1, IGSF1, LIPA, LSS, NFKBIA, NR0B2, NUCB2, PDIA4, PGC, RAB9A, SEPHS2, SERPINB1, SERPINC1, ST6GALNAC4, TNFSF10, TST (PMID 17547211)
- BRCA1, FANCD2, LIG4, MLH1, RAD51 (PMID 28472268)
- IKBKE, IRF3, IRF7, SP100 (PMID 21466819)
- HIF1AN, NAA10 (PMID 16705796)
- IL1B, IL6 (PMID 27427241)
- BCL2 (PMID 17442357)
- CDH1 (PMID 22648416)
- CTH (PMID 30055191)
- CXCL8 (PMID 23844176)
- ESR1 (PMID 12746304)
- GSTM2 (PMID 38050843)
- NOS2 (PMID 18830972)

Nickel chloride results in increased expression of protein:
- ALDH1A1, CD44, KLF4, NOTCH1, POU5F1, SOX2 (PMID 26962057)
- CD109, CLEC5A, CXCR1, CXCR3, TREM1 (PMID 33774146)
- FN1, NOX1, SNAI1, SNAI2, SOD2 (PMID 22648416)
- IRAK4, MMP2, MMP9, MYD88, TRAF6 (PMID 21473897)
- IL10, IL1B, IL6, TLR4 (PMID 30016632)
- CCR7, CD86, ICAM1 (PMID 15737199)
- ANXA2, PGK1 (PMID 11250053)
- BCL2, BCL2L1 (PMID 21837363)
- CDKN1B, MYC (PMID 28552779)
- HK2, TP53 (PMID 23566959)
- PRKDC, XRCC4 (PMID 28472268)
- ACTA2 (PMID 30055191)
- CD80 (PMID 25458486)
- CDKN1A (PMID 21466819)
- CSF2 (PMID 21569788)
- CXCL8 (PMID 24080332)
- EGFR (PMID 26026961)
- HIF1A (PMID 10646848)
- HSPA8 (PMID 15736156)
- KDM3A (PMID 22318714)
- KDM6B (PMID 25427687)
- NDRG1 (PMID 18792914)
- NFE2L2 (PMID 16806455)
- PGR (PMID 12746304)
- PTGS2 (PMID 16982623)
- TNF (PMID 25803856)
- TSLP (PMID 24670797)
- VEGFA (PMID 25617811)
- VIP (PMID 16563610)

Nickel chloride results in decreased expression of protein:
- BRCA1, FANCD2, MLH1, RAD51 (PMID 28472268)
- CAT, CDH1 (PMID 22648416)
- CYP1A1, CYP1A2 (PMID 21784029)
- RECK, SPRY2 (PMID 26026961)
- ACTB (PMID 20452446)
- CASP9 (PMID 28552779)
- CTH (PMID 30055191)
- CXCL14 (PMID 31734321)
- ESR1 (PMID 12746304)
- GSTM2 (PMID 38050843)
- MDM4 (PMID 23566959)
- RB1 (PMID 21837363)

Nickel chloride results in increased phosphorylation of protein:
- MAPK1, MAPK3 (PMID 25045119)
- TP53, TP73 (PMID 21466819)
- AKT1 (PMID 21837363)
- H2AX (PMID 22172632)
- IKBKB (PMID 30016632)
- MAPK14 (PMID 15737199)
- MAPK8 (PMID 38104653)
- NFKBIA (PMID 16982623)

Nickel chloride results in increased secretion of protein:
- CCL1, CCL22, CCL5, CCL9, IL5 (PMID 18437699)
- CCL2 (PMID 25458486)
- CXCL8 (PMID 21473897)
- IL6 (PMID 17312168)
- VEGFA (PMID 16563610)

Nickel chloride affects the expression of mRNA:
- CLEC5A, GPAT3, IL1B, SERPINE1, TREM1 (PMID 33774146)
- NHEJ1, XRCC4 (PMID 28472268)
- CSTA (PMID 27825931)
- EPOR (PMID 26044615)

Nickel chloride results in decreased secretion of protein:
- CCL2, CCL7, CXCL12, IL6, KITLG, TNF (PMID 18437699)
- CXCL8 (PMID 23844176)

Nickel chloride results in decreased activity of protein:
- TP53, TP63, TP73 (PMID 25446071)
- ACO1, ACO2 (PMID 17018869)
- EGLN1 (PMID 16649251)

Nickel chloride results in increased activity of protein:
- IDH2, MDH2 (PMID 17018869)
- ACO1 (PMID 16039939)
- CASP3 (PMID 28774209)
- CASP9 (PMID 23566959)
- MMP9 (PMID 26962057)

Nickel chloride affects the localization of protein:
- ARRB2 (PMID 16959833)
- NFE2L2 (PMID 16806455)
- RELA (PMID 30016632)

Nickel chloride results in increased cleavage of protein:
- CASP3, CASP7, PARP1 (PMID 21828359)

Nickel chloride results in increased expression of protein modified form:
- CASP3, H2AX, TP53 (PMID 28552779)

Nickel chloride results in decreased acetylation of protein:
- H2BC26, H3-4, H4C16 (PMID 16522665)

Nickel chloride results in increased methylation of promoter:
- CDH1 (PMID 22648416)
- GSTM2 (PMID 38050843)

Nickel chloride results in decreased phosphorylation of protein:
- CCND1 (PMID 18792914)

Nickel chloride results in increased ubiquitination of protein:
- H2BC26 (PMID 16522665)

Nickel chloride results in increased methylation of protein:
- H3-4 (PMID 16522665)

Nickel chloride results in increased stability of protein:
- HIF1A (PMID 23566959)

Nickel chloride results in decreased expression of mRNA alternative form:
- TP63 (PMID 21466819)

Nickel chloride results in decreased expression of protein alternative form:
- TP63 (PMID 21466819)

Interactions in context:
- Iron inhibits the reaction [nickel chloride results in increased activity of ACO1 protein] (PMID 16039939)
- [nickel chloride results in increased activity of ACO1 protein] inhibits the reaction [ferrous sulfate results in increased expression of FTL protein] (PMID 16039939)
- [nickel chloride results in increased activity of ACO1 protein] which results in increased expression of and results in increased stability of TFRC mRNA (PMID 16039939)
- sodium bisulfide inhibits the reaction [nickel chloride results in increased expression of ACTA2 mRNA] (PMID 30055191)
- sodium bisulfide inhibits the reaction [nickel chloride results in increased expression of ACTA2 protein] (PMID 30055191)
- 2-(4-morpholinyl)-8-phenyl-4H-1-benzopyran-4-one inhibits the reaction [nickel chloride results in increased phosphorylation of AKT1 protein] (PMID 21837363)
- AKT1 protein results in decreased susceptibility to nickel chloride (PMID 23828460)
- nickel chloride promotes the reaction [Tretinoin results in increased phosphorylation of AKT1 protein] (PMID 25614230)
- [nickel chloride results in increased abundance of Nickel] which results in increased phosphorylation of AKT1 protein (PMID 30724446)
- [nickel chloride results in increased phosphorylation of AKT1 protein] which results in decreased activity of and results in increased phosphorylation of GSK3B protein (PMID 21837363)
- nickel chloride inhibits the reaction [Benzo(a)pyrene results in increased expression of ALDH3A1 mRNA] (PMID 14645679)
- [nickel chloride results in increased abundance of Nickel] which results in decreased methylation of ANGPTL4 promoter (PMID 34571076)
- [nickel chloride results in increased abundance of Nickel] which results in increased expression of ANGPTL4 mRNA (PMID 34571076)
- [nickel chloride results in increased abundance of Nickel] which results in increased expression of ANGPTL4 protein (PMID 34571076)
- TET1 protein affects the reaction [[nickel chloride results in increased abundance of Nickel] which results in increased expression of ANGPTL4 mRNA] (PMID 34571076)
- TET1 protein affects the reaction [[nickel chloride results in increased abundance of Nickel] which results in increased expression of ANGPTL4 protein] (PMID 34571076)
- nickel chloride promotes the reaction [HIF1A protein binds to ARNT protein] (PMID 29355601)
- [nickel chloride results in increased abundance of Nickel] which results in increased expression of BAX protein (PMID 31943712)
- Resveratrol inhibits the reaction [[nickel chloride results in increased abundance of Nickel] which results in increased expression of BAX protein] (PMID 31943712)
- TP53 protein affects the reaction [nickel chloride results in increased expression of BBC3 mRNA] (PMID 23566959)
- BCL2 protein results in decreased susceptibility to nickel chloride (PMID 23828460)
- BCL2L1 protein results in decreased susceptibility to nickel chloride (PMID 23828460)
- HIF1A protein promotes the reaction [nickel chloride results in increased expression of BNIP3 protein] (PMID 28552779)
- [nickel chloride co-treated with Nicotine] results in increased expression of BST2 mRNA (PMID 37951547)
- TP53 protein affects the reaction [nickel chloride results in increased expression of BTG2 mRNA] (PMID 23566959)
- HIF1A protein promotes the reaction [nickel chloride results in increased expression of CA9 protein] (PMID 28552779)
- [nickel chloride results in increased abundance of Nickel] which results in increased cleavage of CASP1 protein (PMID 31943712)
- Resveratrol inhibits the reaction [[nickel chloride results in increased abundance of Nickel] which results in increased cleavage of CASP1 protein] (PMID 31943712)
- [Tetradecanoylphorbol Acetate co-treated with nickel chloride] results in increased cleavage of CASP1 protein (PMID 24158569)
- [[Tetradecanoylphorbol Acetate co-treated with nickel chloride] results in increased cleavage of CASP1 protein] which results in increased secretion of IL1B protein (PMID 24158569)
- cobaltous chloride promotes the reaction [nickel chloride results in increased cleavage of CASP3 protein] (PMID 22172632)
- nickel chloride promotes the reaction [cobaltous chloride results in increased cleavage of CASP3 protein] (PMID 22172632)
- [nickel chloride results in increased abundance of Nickel] which results in increased cleavage of CASP3 protein (PMID 31943712)
- Resveratrol inhibits the reaction [[nickel chloride results in increased abundance of Nickel] which results in increased cleavage of CASP3 protein] (PMID 31943712)
- [TP53 mutant form inhibits the reaction [nickel chloride results in increased activity of CASP9 protein]] which results in decreased cleavage of CASP3 protein (PMID 23566959)
- cobaltous chloride promotes the reaction [nickel chloride results in increased cleavage of CASP7 protein] (PMID 22172632)
- nickel chloride promotes the reaction [cobaltous chloride results in increased cleavage of CASP7 protein] (PMID 22172632)
- pifithrin inhibits the reaction [nickel chloride results in increased activity of CASP9 protein] (PMID 23566959)
- TP53 mutant form inhibits the reaction [nickel chloride results in increased activity of CASP9 protein] (PMID 23566959)
- CAT protein results in decreased susceptibility to nickel chloride (PMID 23828460)
- chromous chloride affects the reaction [nickel chloride results in decreased activity of CAT protein] (PMID 30389395)
- nickel chloride affects the reaction [chromous chloride results in decreased activity of CAT protein] (PMID 30389395)
- nickel chloride inhibits the reaction [lipopolysaccharide, E. coli O26-B6 results in increased expression of CCL1 mRNA] (PMID 23090859)
- nickel chloride promotes the reaction [lipopolysaccharide, E. coli O26-B6 results in increased expression of CCL18 mRNA] (PMID 23090859)
- benzyloxycarbonylvalyl-alanyl-aspartyl fluoromethyl ketone promotes the reaction [nickel chloride results in increased expression of CCL2 mRNA] (PMID 38104653)
- nickel chloride inhibits the reaction [lipopolysaccharide, E. coli O26-B6 results in increased expression of CCL2 mRNA] (PMID 23090859)
- [nickel chloride co-treated with Lipopolysaccharides] results in increased secretion of CCL7 protein (PMID 18437699)
- nickel chloride inhibits the reaction [lipopolysaccharide, E. coli O26-B6 results in increased expression of CCL7 mRNA] (PMID 23090859)
- benzyloxycarbonylleucyl-leucyl-leucine aldehyde inhibits the reaction [nickel chloride results in decreased expression of and results in increased degradation of CCND1 protein] (PMID 18792914)
- benzyloxycarbonylleucyl-leucyl-leucine aldehyde inhibits the reaction [nickel chloride results in decreased phosphorylation of CCND1 protein] (PMID 18792914)
- nickel chloride results in decreased expression of and results in increased degradation of CCND1 protein (PMID 18792914)
- 1,2-Dihydroxybenzene-3,5-Disulfonic Acid Disodium Salt inhibits the reaction [nickel chloride results in decreased expression of CDH1 protein] (PMID 22648416)
- Acetylcysteine inhibits the reaction [nickel chloride results in decreased expression of CDH1 protein] (PMID 22648416)
- Acetylcysteine inhibits the reaction [nickel chloride results in increased methylation of CDH1 promoter] (PMID 22648416)
- Allopurinol inhibits the reaction [nickel chloride results in decreased expression of CDH1 protein] (PMID 22648416)
- Decitabine inhibits the reaction [nickel chloride results in decreased expression of CDH1 mRNA] (PMID 22648416)
- HIF1A mutant form inhibits the reaction [nickel chloride results in decreased expression of CDH1 protein] (PMID 22648416)
- nickel chloride promotes the reaction [HIF1A protein binds to CDH1 promoter] (PMID 22648416)
- nickel chloride promotes the reaction [SNAI1 protein binds to CDH1 promoter] (PMID 22648416)
- nickel chloride promotes the reaction [SNAI2 protein binds to CDH1 promoter] (PMID 22648416)
- HIF1A protein promotes the reaction [nickel chloride results in increased expression of CDKN1A protein] (PMID 28552779)
- nickel chloride promotes the reaction [TP63 mutant form results in increased expression of CDKN1A mRNA] (PMID 21466819)
- TP53 protein affects the reaction [nickel chloride results in increased expression of CDKN1A mRNA] (PMID 23566959)
- TP63 protein mutant form inhibits the reaction [nickel chloride results in increased expression of CDKN1A mRNA] (PMID 21466819)
- TP63 protein mutant form inhibits the reaction [nickel chloride results in increased expression of CDKN1A protein] (PMID 21466819)
- HIF1A protein promotes the reaction [nickel chloride results in increased expression of CDKN1B protein] (PMID 28552779)
- [nickel chloride results in increased abundance of Nickel] which results in increased expression of CRP mRNA (PMID 31943712)
- Resveratrol inhibits the reaction [[nickel chloride results in increased abundance of Nickel] which results in increased expression of CRP mRNA] (PMID 31943712)
- [nickel chloride co-treated with Lipopolysaccharides] results in increased secretion of CSF3 protein (PMID 18437699)
- nickel chloride promotes the reaction [lipopolysaccharide, E. coli O26-B6 results in increased expression of CSF3 mRNA] (PMID 23090859)
- nickel chloride inhibits the reaction [SP1 protein binds to CTH promoter] (PMID 30055191)
- nickel chloride inhibits the reaction [SP1 protein results in increased expression of CTH protein] (PMID 30055191)
- sodium bisulfide inhibits the reaction [nickel chloride inhibits the reaction [SP1 protein binds to CTH promoter]] (PMID 30055191)
- nickel chloride inhibits the reaction [lipopolysaccharide, E. coli O26-B6 results in increased expression of CXCL10 mRNA] (PMID 23090859)
- nickel chloride inhibits the reaction [lipopolysaccharide, E. coli O26-B6 results in increased expression of CXCL11 mRNA] (PMID 23090859)
- nickel chloride inhibits the reaction [lipopolysaccharide, E. coli O26-B6 results in increased expression of CXCL13 mRNA] (PMID 23090859)
- nickel chloride promotes the reaction [lipopolysaccharide, E. coli O26-B6 results in increased expression of CXCL2 mRNA] (PMID 23090859)
- 2-(2-amino-3-methoxyphenyl)-4H-1-benzopyran-4-one inhibits the reaction [nickel chloride results in increased expression of CXCL8 mRNA] (PMID 25045119)
- 2-amino-3-(4'-N,N-bis(2-chloroethyl)amino)phenylpropionic acid N-oxide inhibits the reaction [nickel chloride results in increased expression of CXCL8 mRNA] (PMID 29355601)
- 2-amino-3-(4'-N,N-bis(2-chloroethyl)amino)phenylpropionic acid N-oxide inhibits the reaction [nickel chloride results in increased expression of CXCL8 protein] (PMID 29355601)
- 3-(4-methylphenylsulfonyl)-2-propenenitrile inhibits the reaction [nickel chloride results in increased expression of CXCL8 protein] (PMID 24080332)
- benzoylcarbonyl-aspartyl-glutamyl-valyl-aspartyl-fluoromethyl ketone promotes the reaction [nickel chloride results in increased expression of CXCL8 protein] (PMID 38104653)
- benzyloxycarbonylvalyl-alanyl-aspartyl fluoromethyl ketone promotes the reaction [nickel chloride results in increased expression of CXCL8 mRNA] (PMID 38104653)
- benzyloxycarbonylvalyl-alanyl-aspartyl fluoromethyl ketone promotes the reaction [nickel chloride results in increased expression of CXCL8 protein] (PMID 38104653)
- ethyl 6-(N-(2-chloro-4-fluorophenyl)sulfamoyl)cyclohex-1-ene-1-carboxylate inhibits the reaction [nickel chloride results in increased expression of CXCL8 mRNA] (PMID 25045119, 29355601)
- ethyl 6-(N-(2-chloro-4-fluorophenyl)sulfamoyl)cyclohex-1-ene-1-carboxylate inhibits the reaction [nickel chloride results in increased expression of CXCL8 protein] (PMID 24080332, 29355601)
- MYD88 mutant form inhibits the reaction [nickel chloride results in increased expression of CXCL8 protein] (PMID 24080332)
- nickel chloride promotes the reaction [lipopolysaccharide, E. coli O26-B6 results in increased expression of CXCL8 mRNA] (PMID 23090859)
- [nickel chloride results in increased abundance of Nickel] which results in increased expression of CXCL8 mRNA (PMID 31943712)
- [nickel chloride results in increased phosphorylation of NFKBIA protein] inhibits the reaction [nickel chloride results in increased expression of CXCL8 protein] (PMID 24080332)
- Nifedipine inhibits the reaction [nickel chloride results in increased expression of CXCL8 mRNA] (PMID 25045119)
- pyrazolanthrone inhibits the reaction [benzoylcarbonyl-aspartyl-glutamyl-valyl-aspartyl-fluoromethyl ketone promotes the reaction [nickel chloride results in increased expression of CXCL8 protein]] (PMID 38104653)
- pyrazolanthrone inhibits the reaction [nickel chloride results in increased expression of CXCL8 protein] (PMID 38104653)
- quinoline-val-asp(OMe)-CH2-OPH promotes the reaction [nickel chloride results in increased expression of CXCL8 protein] (PMID 38104653)
- Resveratrol inhibits the reaction [[nickel chloride results in increased abundance of Nickel] which results in increased expression of CXCL8 mRNA] (PMID 31943712)
- TLR4 protein affects the reaction [nickel chloride results in increased secretion of CXCL8 protein] (PMID 23692033)
- nickel chloride inhibits the reaction [lipopolysaccharide, E. coli O26-B6 results in increased expression of CXCL9 mRNA] (PMID 23090859)
- nickel chloride inhibits the reaction [Benzo(a)pyrene results in increased expression of CYP1A1 mRNA] (PMID 14645679)
- nickel chloride inhibits the reaction [lipopolysaccharide, E. coli O26-B6 results in increased expression of EDARADD mRNA] (PMID 23090859)
- [nickel chloride co-treated with Lipopolysaccharides] results in increased secretion of EGF protein (PMID 18437699)
- RECK protein inhibits the reaction [nickel chloride results in increased expression of EGFR protein] (PMID 26026961)
- [nickel chloride co-treated with Nicotine] results in increased expression of EIF4E3 mRNA (PMID 37951547)
- ESR1 protein affects the susceptibility to nickel chloride (PMID 12746304)
- nickel chloride binds to and results in increased activity of ESR1 protein (PMID 12746304)
- nickel chloride inhibits the reaction [Estradiol binds to ESR1 protein] (PMID 12746304)
- 1,2-Dihydroxybenzene-3,5-Disulfonic Acid Disodium Salt inhibits the reaction [nickel chloride results in increased expression of FN1 protein] (PMID 22648416)
- Acetylcysteine inhibits the reaction [nickel chloride results in increased expression of FN1 protein] (PMID 22648416)
- Allopurinol inhibits the reaction [nickel chloride results in increased expression of FN1 protein] (PMID 22648416)
- HIF1A mutant form inhibits the reaction [nickel chloride results in increased expression of FN1 protein] (PMID 22648416)
- sodium bisulfide inhibits the reaction [nickel chloride results in increased expression of FN1 mRNA] (PMID 30055191)
- nickel chloride promotes the reaction [Tretinoin results in increased phosphorylation of GSK3B protein] (PMID 25614230)
- Decitabine inhibits the reaction [nickel chloride results in decreased expression of GSTM2 mRNA] (PMID 38050843)
- Metformin inhibits the reaction [nickel chloride results in decreased expression of GSTM2 mRNA] (PMID 38050843)
- [nickel chloride co-treated with Metformin] promotes the reaction [SP1 protein binds to GSTM2 promoter] (PMID 38050843)
- trichostatin A inhibits the reaction [nickel chloride results in decreased expression of GSTM2 mRNA] (PMID 38050843)
- Acetylcysteine inhibits the reaction [cobaltous chloride promotes the reaction [nickel chloride results in increased phosphorylation of H2AX protein]] (PMID 22172632)
- Acetylcysteine inhibits the reaction [nickel chloride promotes the reaction [cobaltous chloride results in increased phosphorylation of H2AX protein]] (PMID 22172632)
- Acetylcysteine inhibits the reaction [nickel chloride results in increased phosphorylation of H2AX protein] (PMID 22172632)
- cobaltous chloride promotes the reaction [nickel chloride results in increased phosphorylation of H2AX protein] (PMID 22172632)
- nickel chloride promotes the reaction [cobaltous chloride results in increased phosphorylation of H2AX protein] (PMID 22172632)
- 1,2-Dihydroxybenzene-3,5-Disulfonic Acid Disodium Salt inhibits the reaction [nickel chloride results in increased expression of HIF1A protein] (PMID 22648416)
- 2-amino-3-(4'-N,N-bis(2-chloroethyl)amino)phenylpropionic acid N-oxide inhibits the reaction [nickel chloride results in increased expression of and results in increased activity of HIF1A protein] (PMID 33596451)
- Acetylcysteine inhibits the reaction [nickel chloride results in increased expression of HIF1A protein] (PMID 22648416)
- Cycloheximide promotes the reaction [nickel chloride results in increased expression of HIF1A protein] (PMID 24497960)
- HIF1A protein affects the reaction [nickel chloride results in increased secretion of IL6 protein] (PMID 17312168)
- [nickel chloride co-treated with Tretinoin] results in increased expression of HIF1A protein (PMID 25614230)
- nickel chloride inhibits the reaction [HIF1A protein binds to HSP90AB1 protein] (PMID 29355601)
- nickel chloride inhibits the reaction [VHL protein binds to HIF1A protein] (PMID 16649251)
- [nickel chloride results in increased abundance of Nickel] which results in increased expression of and results in decreased hydroxylation of HIF1A protein (PMID 35504338)
- nickel chloride results in increased expression of and affects the localization of HIF1A protein (PMID 17312168)
- nickel chloride results in increased expression of and results in increased activity of HIF1A protein (PMID 33596451)
- nickel chloride results in increased expression of and results in increased stability of HIF1A protein (PMID 24497960)
- nickel chloride results in increased stability of and affects the localization of HIF1A protein (PMID 21828359)
- nickel chloride results in increased stability of and results in increased expression of HIF1A protein (PMID 16649251)
- Rotenone inhibits the reaction [nickel chloride results in increased expression of HIF1A protein] (PMID 22648416)
- 2-amino-3-(4'-N,N-bis(2-chloroethyl)amino)phenylpropionic acid N-oxide inhibits the reaction [nickel chloride results in increased expression of HK2 mRNA] (PMID 33596451)
- [nickel chloride co-treated with Nicotine] results in increased expression of HLA-B mRNA (PMID 37951547)
- [nickel chloride co-treated with Nicotine] results in increased expression of HLA-DQB1 mRNA (PMID 37951547)
- [nickel chloride co-treated with Nicotine] results in increased expression of HLA-DQB2 mRNA (PMID 37951547)
- [nickel chloride co-treated with Nicotine] results in increased expression of HLA-DRA mRNA (PMID 37951547)
- [nickel chloride co-treated with Nicotine] results in increased expression of HLA-DRB1 mRNA (PMID 37951547)
- [nickel chloride co-treated with Nicotine] results in increased expression of HLA-DRB5 mRNA (PMID 37951547)
- Nicotine promotes the reaction [nickel chloride results in increased expression of HLA-F mRNA] (PMID 37951547)
- Acetylcysteine inhibits the reaction [nickel chloride promotes the reaction [lipopolysaccharide A results in increased expression of HMOX1 protein]] (PMID 16806455)
- Acetylcysteine inhibits the reaction [nickel chloride results in increased expression of HMOX1 mRNA] (PMID 18830972)
- nickel chloride promotes the reaction [lipopolysaccharide A results in increased expression of HMOX1 protein] (PMID 16806455)
